Reaction: geranylgeranyl-diphosphate diphosphate-lyase (cyclizing, taxadiene forming)
KEGG reaction R06305

## Equation
Geranylgeranyl diphosphate <=> Taxa-4(5),11(12)-diene + Diphosphate

## Compounds
* Diphosphate (C00013, H4P2O7)
* Geranylgeranyl diphosphate (C00353, C20H36O7P2)
* Taxa-4(5),11(12)-diene (C11894, C20H32)

## Substrate-product pairs
* Geranylgeranyl diphosphate / Taxa-4(5),11(12)-diene (RC01567)

## Pathways
* Diterpenoid biosynthesis (map00904)
* Metabolic pathways (map01100)
* Biosynthesis of secondary metabolites (map01110)

## Enzymes
* taxadiene synthase (EC 4.2.3.17)

## Orthologs
* taxadiene synthase (TDC1, K12921)

## Cross-references
* RHEA: 20915
